Caption: Overview of the GlcNAc recycling pathway in Mycobacterium. smegmatis. In M. smegmatis GlcNAc is likely imported by PtsG and phosphorylated by Crr to form GlcNAc-6-P and further deacetylated by NagA to glucosamine 6-phosphate (GlcN-6-P). The pathway then diverges, and GlcN-6-P is either shunted into cell wall biosynthesis or converted to fructose 6-phosphate (Fru-6-P) by the action of NagB to enter the glycolysis pathway. Created with BioRender
Paper: The deacetylase NagA mediates the remodeling and recycling of peptidoglycan-derived amino sugars in mycobacteria. Collette S. Guy, et al. J Biol Chem. 2025 Nov;301(11). PMC12617635, F1
Pathway figure: GlcNAc recycling pathway in Mycobacterium
